Compound: Glyceollin III
KEGG compound C15511

Properties
* Formula: C20H18O5
* Exact mass: 338.1154
* Mol weight: 338.35

Reactions
* Glyceocarpin + [Reduced NADPH---hemoprotein reductase] + Oxygen <=> Glyceollin III + [Oxidized NADPH---hemoprotein reductase] + 2 H2O (R07196, EC 1.14.14.135)

Pathways
* Isoflavonoid biosynthesis (map00943)

Classification
* Lipids > PK  Polyketides > PK12 Flavonoids > PK1207 Pterocarpans
* Phytochemical compounds > Flavonoids > Isoflavonoids > Pterocarpans

Cross-references
* CAS: 61080-23-7
* PubChem: 17396503
* ChEBI: 52086
* LIPIDMAPS: LMPK12070109
* KNApSAcK: C00009685
* NIKKAJI: J193.294B
